Subunit: RYK
Organism: Homo sapiens

Complexes listed under this subunit:
1. FDZ8_RYK: RYK, FZD8 [CellPhoneDB]
2. Ryk-Wny1 complex: WNT1, RYK [Compleat; PMID 15454084]
3. Ryk-Wnt3a complex: RYK, WNT3A [Compleat; PMID 15454084]
4. Ryk-Wny1-Fzd8 complex: WNT1, RYK, FZD5, FZD8 [Compleat; PMID 15454084]